Pathway figure: Inhibition of stemness by PTs
Paper: The Nexus of Inflammation-Induced Epithelial-Mesenchymal Transition and Lung Cancer Progression: A Roadmap to Pentacyclic Triterpenoid-Based Therapies. Kirill V. Odarenko, et al. Int J Mol Sci. 2023 Dec;24(24). PMC10743660, F7
Automatic matches of the figure's words to Homo sapiens gene names (unchecked): STRA6, EGFR, EGF, SKP2, PDK1, RBX1, SKP1, CUL1, RARA, APC, CTNNB1, ALDH1A1, JAK2, STAT3, NANOG, SOX2

Caption: Inhibition of stemness by PTs. Lupane-type PT BA inhibits stem cell proliferation by interfering with Skp2-SCF-dependent degradation of the cyclin-dependent kinase inhibitor p27. Oleanane-type PT β-escin suppresses the activity of ALDH1A1 and the downstream AKT pathway, which is thought to regulate the CSC transcriptome through the β-catenin pathway. The anti-stem cell activity of ursane-type PT UA is mediated through the EGFR pathway. Downward (↓) and upward (↑) arrows indicate downregulation and upregulation of expression, respectively
